Regulator: ANO6
Type: protein
Organism: Homo sapiens
Identifier: Q4KMQ2
Protein name: Anoctamin-6

Targets:
ANO6 up-regulates the activity of ERK1/2 (protein family) (indirect). PMID 24663380
ANO6 up-regulates Proliferation (phenotype) (indirect). PMID 24663380